Amodiaquine
Mesocricetus auratus, Comparative Toxicogenomics Database, MeSH D000655

Effects on cell and tissue processes:
- Amodiaquine results in decreased viral entry into host cell, in Kidney, Fibroblasts, Cell Line (PMID 29033372)
